Ankrah2021 - Genome scale metabolic model of Drosophila gut microbe Acetobacter fabarum (BioModels MODEL2002040002): Lipopolysaccharide biosynthesis
Organism: Acetobacter fabarum
13 reactions and 14 genes.

- Acetyl-CoA + Rhamanosyl-N-acetylglucosamyl-undecaprenyl diphosphate => O-acetyl-rhamanosyl-N-acetylglucosamyl-undecaprenyl diphosphate + CoA in the cytoplasm. Rhamanosyl-N-acetylglucosamyl-undecaprenyl diphosphate O-acetyltransferase (LPS O16 antigen biosynthesis), encoded by HK20_00430.
- (R)-3-Hydroxytetradecanoyl-[acyl-carrier protein] + UDP-N-acetyl-D-glucosamine <=> acyl carrier protein + UDP-3-O-(3-hydroxytetradecanoyl)-N-acetylglucosamine in the cytoplasm. UDP-N-acetylglucosamine acyltransferase (EC 2.3.1.129), encoded by HK20_09805.
- H2O + UDP-3-O-(3-hydroxytetradecanoyl)-N-acetylglucosamine => Acetate + UDP-3-O-(3-hydroxytetradecanoyl)-D-glucosamine in the cytoplasm. UDP-3-O-acetylglucosamine deacetylase (EC 3.5.1.108), encoded by HK20_12370.
- (R)-3-Hydroxytetradecanoyl-[acyl-carrier protein] + UDP-3-O-(3-hydroxytetradecanoyl)-D-glucosamine => acyl carrier protein + H+ + UDP-2,3-bis(3-hydroxytetradecanoyl)glucosamine in the cytoplasm. UDP-3-O-(3-hydroxymyristoyl)glucosamine acyltransferase (EC 2.3.1.191), encoded by HK20_09795.
- 2,3-Bis(3-hydroxytetradecanoyl)-beta-D-glucosaminyl 1-phosphate + UDP-2,3-bis(3-hydroxytetradecanoyl)glucosamine => H+ + Lipid A Disaccharide + UDP in the cytoplasm. Lipid A disaccaride synthase (EC 2.4.1.182), encoded by HK20_11730.
- ATP + Lipid A Disaccharide => ADP + H+ + 2,3,2'3'-Tetrakis(beta-hydroxymyristoyl)-D-glucosaminyl-1,6-beta-D-glucosamine 1,4'-bisphosphate in the cytoplasm. Tetraacyldisaccharide 4'kinase (EC 2.7.1.130), encoded by HK20_01335.
- CMP-3-deoxy-D-manno-octulosonate + 2,3,2'3'-Tetrakis(beta-hydroxymyristoyl)-D-glucosaminyl-1,6-beta-D-glucosamine 1,4'-bisphosphate => CMP + H+ + KDO-lipid IV(A) in the cytoplasm. 3-deoxy-D-manno-octulosonic acid transferase (EC 2.4.99.12), encoded by HK20_01330.
- CMP-3-deoxy-D-manno-octulosonate + KDO-lipid IV(A) => CMP + H+ + KDO(2)-lipid IV(A) in the cytoplasm. 3-deoxy-D-manno-octulosonic acid transferase (EC 2.4.99.13), encoded by HK20_01330.
- Dodecanoyl-ACP (n-C12:0ACP) + KDO(2)-lipid IV(A) => acyl carrier protein + KDO(2)-lipid IV(A) with laurate in the cytoplasm. Endotoxin Synthesis (lauroyl transferase) (EC 2.3.1.241), encoded by HK20_01340.
- D-Arabinose 5-phosphate + H2O + Phosphoenolpyruvate => 3-Deoxy-D-manno-octulosonate 8-phosphate + Phosphate in the cytoplasm. 3-deoxy -D-manno-octulosonic -acid 8-phosphate synthase (EC 2.5.1.55), encoded by HK20_01615.
- CTP + 3-Deoxy-D-manno-2-octulosonate => CMP-3-deoxy-D-manno-octulosonate + Diphosphate in the cytoplasm. 3-deoxy-manno-octulosonate cytidylyltransferase (EC 2.7.7.38), encoded by HK20_01415 or HK20_09770.
- ADP-D-glycero-D-manno-heptose => ADP-L-glycero-D-manno-heptose in the cytoplasm. ADP-D-glycero-D-manno-heptose epimerase (EC 5.1.3.20), encoded by HK20_02390.
- ADP-L-glycero-D-manno-heptose + heptosyl-kdo2-lipidA => ADP + H+ + heptosyl-heptosyl-kdo2-lipidA in the cytoplasm. Heptosyltransferase II (LPS core synthesis) (EC 2.4.1.-), encoded by HK20_12715 or HK20_11715.